Reactions and enzymes of one metabolic pathway
1. 1-O-sinapoyl-beta-D-glucose + cyanidin 3-O-beta-D-glucoside = sinapate + cyanidin 3,5-di-O-beta-D-glucoside
   enzyme: cyanidin 3-O-glucoside 5-O-glucosyltransferase (acyl-glucose) (EC 2.4.1.299)
   note: natural substrates
   ids: MetaCyc RXN-13967; BRENDA BR50422
2. 1-O-vanilloyl-beta-D-glucose + cyanidin 3-O-beta-D-glucoside = vanillate + cyanidin 3,7-di-O-beta-D-glucoside
   enzyme: cyanidin 3-O-glucoside 7-O-glucosyltransferase (acyl-glucose) (EC 2.4.1.300)
   note: natural substrates
   ids: MetaCyc RXN-13969; BRENDA BR50423
3. 1-O-vanilloyl-beta-D-glucose + cyanidin 3-O-beta-D-glucoside = vanillate + cyanidin 3,5-di-O-beta-D-glucoside
   enzyme: cyanidin 3-O-glucoside 5-O-glucosyltransferase (acyl-glucose) (EC 2.4.1.299); cyanidin 3-O-glucoside 7-O-glucosyltransferase (acyl-glucose) (EC 2.4.1.300)
   note: natural substrates
   ids: MetaCyc RXN-13970; SABIO-RK 14375; BRENDA BS421765
4. 1-O-4-hydroxybenzoyl-beta-D-glucose + cyanidin 3-O-beta-D-glucoside = 4-hydroxybenzoate + cyanidin 3,7-di-O-beta-D-glucoside
   enzyme: cyanidin 3-O-glucoside 7-O-glucosyltransferase (acyl-glucose) (EC 2.4.1.300)
   note: natural substrates
   ids: MetaCyc RXN-14434; SABIO-RK 14377; BRENDA BS422275
5. 1-O-feruloyl-beta-D-glucose + cyanidin 3-O-beta-D-glucoside = ferulate + cyanidin 3,5-di-O-beta-D-glucoside
   enzyme: cyanidin 3-O-glucoside 5-O-glucosyltransferase (acyl-glucose) (EC 2.4.1.299)
   note: natural substrates
   ids: MetaCyc RXN-14432; SABIO-RK 14376; BRENDA BS422278
6. 1-O-feruloyl-beta-D-glucose + cyanidin 3-O-beta-D-glucoside = ferulate + cyanidin 3,7-di-O-beta-D-glucoside
   enzyme: cyanidin 3-O-glucoside 7-O-glucosyltransferase (acyl-glucose) (EC 2.4.1.300)
   note: natural substrates
   ids: MetaCyc RXN-14446; BRENDA BS422279
7. cyanidin 3,5-di-O-beta-D-glucoside + H2O = cyanidin-3-O-beta-D-glucoside + D-glucopyranose + H+
   enzyme:  (EC 3.2.1)
   note: natural substrates
   ids: MetaCyc RXN-14436
8. cyanidin 3,7-di-O-beta-D-glucoside + H2O = cyanidin-3-O-beta-D-glucoside + D-glucopyranose + H+
   enzyme:  (EC 3.2.1)
   note: natural substrates
   ids: MetaCyc RXN-14435
Gene names in square brackets are Swiss-Prot proteins with that EC number.

Pathway: cyanidin diglucoside biosynthesis (acyl-glucose dependent) (MetaCyc pathway; reactions matched in BKMS-react)